MNXR101525: Monogalatcosyldiacylglycerol 16-carbon delta4-desaturase (18:2(9Z,12Z)/16:4(4Z,7Z,10Z,13Z))

Reaction: Monogalactosyldiacylglycerol (1-(9Z,12Z)-octadecadienoyl,2-(7Z,10Z,13Z)-hexadecatrienoyl, 18:2(9Z,12Z)/16:3(7Z,10Z,13Z)) (MNXM146175) + an oxidized ferredoxin [iron-sulfur] cluster (MNXM178) + O2 (MNXM735438) + 4 NADPH (MNXM738702) = Monogalactosyldiacylglycerol (1-(9Z,12Z)-octadecadienoyl,2-(4Z,7Z,10Z,13Z)-hexadecatetraenoyl, 18:2(9Z,12Z)/16:4(4Z,7Z,10Z,13Z)) (MNXM146291) + a reduced ferredoxin [iron-sulfur] cluster (MNXM169) + 4 NADP(+) (MNXM5) + 2 H2O (WATER)
Not balanced or not checked.
Compounds:
- Monogalactosyldiacylglycerol (1-(9Z,12Z)-octadecadienoyl,2-(7Z,10Z,13Z)-hexadecatrienoyl, 18:2(9Z,12Z)/16:3(7Z,10Z,13Z)) (MNXM146175; biggM:mgdg1829Z12Z1637Z10Z13Z)
- an oxidized ferredoxin [iron-sulfur] cluster (MNXM178; metacycM:Oxidized-ferredoxins), Fe2S2*8, charge 2, SMILES [*][*][Fe+3]1([*][*])[S-2][Fe+3]([*][*])([*][*])[S-2]1
- O2 (MNXM735438; chebi:15379), O2, charge 0, SMILES O=O
- NADPH (MNXM738702; chebi:57783), C21H26N7O17P3, charge -4, SMILES NC(=O)C1=CN([C@@H]2O[C@H](COP(=O)([O-])OP(=O)([O-])OC[C@H]3O[C@@H](N4C=NC5=C4N=CN=C5N)[C@H](OP(=O)([O-])[O-])[C@@H]3O)[C@@H](O)[C@H]2O)C=CC1
- Monogalactosyldiacylglycerol (1-(9Z,12Z)-octadecadienoyl,2-(4Z,7Z,10Z,13Z)-hexadecatetraenoyl, 18:2(9Z,12Z)/16:4(4Z,7Z,10Z,13Z)) (MNXM146291; biggM:mgdg1829Z12Z1644Z7Z10Z13Z)
- a reduced ferredoxin [iron-sulfur] cluster (MNXM169; metacycM:Reduced-ferredoxins), Fe2S2*8, charge 1, SMILES [*][*][Fe+2]1([*][*])[S-2][Fe+3]([*][*])([*][*])[S-2]1
- NADP(+) (MNXM5; chebi:58349), C21H25N7O17P3, charge -3, SMILES NC(=O)C1=CC=C[N+]([C@@H]2O[C@H](COP(=O)([O-])OP(=O)([O-])OC[C@H]3O[C@@H](N4C=NC5=C4N=CN=C5N)[C@H](OP(=O)([O-])[O-])[C@@H]3O)[C@@H](O)[C@H]2O)=C1
- H2O (WATER; mnx:WATER), H2O, charge 0, SMILES [H]O[H]

The same reaction in each source database:
- BiGG MGDGD4DS1829Z12Z1644Z7Z10Z13Z (Monogalatcosyldiacylglycerol 16-carbon delta4-desaturase (18:2(9Z,12Z)/16:4(4Z,7Z,10Z,13Z))): Reduced ferredoxin + 2 H2O H2O + Monogalactosyldiacylglycerol (1-(9Z,12Z)-octadecadienoyl,2-(4Z,7Z,10Z,13Z)-hexadecatetraenoyl, 18:2(9Z,12Z)/16:4(4Z,7Z,10Z,13Z)) + 4 Nicotinamide adenine dinucleotide phosphate = Oxidized ferredoxin + Monogalactosyldiacylglycerol (1-(9Z,12Z)-octadecadienoyl,2-(7Z,10Z,13Z)-hexadecatrienoyl, 18:2(9Z,12Z)/16:3(7Z,10Z,13Z)) + 4 Nicotinamide adenine dinucleotide phosphate - reduced + O2 O2
- ModelSEED rxn34970 (monogalatcosyldiacylglycerol 16-carbon delta4-desaturase (18:2(9Z,12Z)/16:4(4Z,7Z,10Z,13Z)); R_MGDGD4DS1829Z12Z1644Z7Z10Z13Z): 4 NADPH + O2 + Oxidizedferredoxin + Monogalactosyldiacylglycerol (1-(9Z,12Z)-octadecadienoyl,2-(7Z,10Z,13Z)-hexadecatrienoyl, 18:2(9Z,12Z)/16:3(7Z,10Z,13Z)) = 2 H2O + 4 NADP + Reducedferredoxin + Monogalactosyldiacylglycerol (1-(9Z,12Z)-octadecadienoyl,2-(4Z,7Z,10Z,13Z)-hexadecatetraenoyl, 18:2(9Z,12Z)/16:4(4Z,7Z,10Z,13Z))
